MTHFD2
Type: protein
Organism: Homo sapiens
Identifier: P13995
Protein name: Bifunctional methylenetetrahydrofolate dehydrogenase/cyclohydrolase, mitochondrial

Targets:
- MTHFD2 up-regulates the quantity of (6R)-5,10-methenyltetrahydrofolate (small molecule) by chemical modification. PMID 16100107
- MTHFD2 up-regulates the quantity of 10-formyltetrahydrofolate(2-) (small molecule) by chemical modification. PMID 16100107